# ATP7A
Organism: Homo sapiens

Complexes listed under this subunit:
- ATOX1, ATP7A [PDB; PDB:5t7l, PDB:2k1r, PDB:3cjk]